Pathway figure: Hematopoietic Stem Cells in Wound Healing Response
Paper: Hematopoietic Stem Cells in Wound Healing Response. Norifumi Urao, et al. Adv Wound Care (New Rochelle).  November 2022;11(11):598-621. PMC9419985, F3
Candidate Homo sapiens genes, from OCR of the figure and alias matching: TLR4, MYD88, TF, GFI1
Candidate Mus musculus genes, from OCR of the figure and alias matching: Tlr4, Myd88, Gfi1

Caption: The chronic signals of HSPCs under conditions with chronic inflammation. TLR4, IL-1, and IL-6 are important mediators in chronic signal pathways. They utilize the same downstream pathway to activate myeloid skewing. ROS are produced from mitochondria in reaction to chronic inflammation. ROS dysregulates HSPC function by upregulating the specific transcription factors such as FoxO and Gfi1. p38 MAPK pathway is also activated by ROS resulting in the inhibition of HSPC self-renewal. The sympathetic nerve system plays an essential role in HSPC differentiation as a part of the bone marrow niche. TGF-β is produced from glial cells ensheathing sympathetic nerves and negatively regulates HSPC proliferation. TGF-β noncanonical pathway (dashed line) has crosstalk with other signaling pathways to orchestrate HSPC function. FoxO, forkhead box O; Gfi1, growth factor independent 1 transcription repressor; MAPK, mitogen-activated protein kinase; ROS, reactive oxygen species; TGF-β, transforming growth factor-beta.
